Organism: Escherichia coli K-12 MG1655
EC: 6.3.2.4
Location: Cytoplasm
General function: Involved in ATP binding
Specific function: Cell wall formation

Reactions:
2 D-Alanine + Adenosine triphosphate => D-Alanyl-D-alanine + Adenosine diphosphate + Phosphate + ADP

Metabolites:
Adenosine triphosphate; ADP; D-Alanine; D-Alanyl-D-alanine; Hydrogen ion; Inorganic phosphate; Phosphate

Gene Ontology:
Component: cell part; cell wall; cytoplasm; external encapsulating structure; intracellular part
Function: acid-amino acid ligase activity; adenyl nucleotide binding; adenyl ribonucleotide binding; ATP binding; binding; catalytic activity; D-alanine-D-alanine ligase activity; ligase activity; ligase activity, forming carbon-nitrogen bonds; nucleoside binding; purine nucleoside binding
Process: aminoglycan metabolic process; carbohydrate metabolic process; glycosaminoglycan metabolic process; metabolic process; peptidoglycan biosynthetic process; peptidoglycan metabolic process; polysaccharide metabolic process; primary metabolic process

References:
PMID 1554356, PMID 9278503, PMID 2228979, PMID 7939684, PMID 9054558, PMID 16738553, PMID 2197603, PMID 3528126, PMID 1630901

Protein: D-alanine--D-alanine ligase B (ddlB, b0092, UniProt P07862); also called D-Ala-D-Ala ligase B, D-alanylalanine synthetase B